Reaction: GDP + H(+) + Glucomannan longer by one mannose unit = GDP-alpha-D-mannose + Glucomannan
Mass and charge balanced.

The same reaction in each source database:
- KEGG: GDP-mannose + Glucomannan <=> GDP + Glucomannan longer by one mannose unit

Names: GDPmannose:glucomannan 1,4-beta-D-mannosyltransferase; glucomannan 4-beta-mannosyltransferase
EC numbers: 2.4.1.32 (glucomannan 4-beta-mannosyltransferase)
Source identifiers: KEGG R03829
MetaNetX MNXR148389
